# Trazodone
KEGG drug group DG00952

Class
  Neuropsychiatric agent
  DG03056  Serotonin antagonist and reuptake inhibitor (SARI)
  Metabolizing enzyme substrate
  DG01644  CYP2D6 substrate
  DG01633  CYP3A/CYP3A4 substrate
  DG02913  CYP3A4 substrate

Members
  D08626  Trazodone (INN)
  D00820  Trazodone hydrochloride (JAN/USP)  <JP/US>

Comment
  ATC code: N06AX05
